KCS8, 3-ketoacyl-CoA synthase 8 (Arabidopsis thaliana)
======================================================

Lipid-related gene in the LIPID MAPS Proteome Database (LMP009708). Gene ID 815998. UniProt Q4V3C9.

Synonyms: 3-ketoacyl-CoA synthase 8; KCS8; T15J14.13; T15J14_13
Alternate names: 3-ketoacyl-CoA synthase 8
EC Number: 2.3.1.199
Summary: Encodes KCS8, a member of the 3-ketoacyl-CoA synthase family involved in the biosynthesis of VLCFA (very long chain fatty acids).
Catalytic Activity: A very-long-chain acyl-CoA + malonyl-CoA = CoA + a very-long-chain 3-oxoacyl-CoA + CO(2).
Induction: Repressed by herbicides such as flufenacet and benfuresate. {ECO:0000269 PubMed:12916765}.
Pathway: Lipid metabolism; fatty acid biosynthesis.
Similarity: Belongs to the chalcone/stilbene synthases family. {ECO:0000305}.
Similarity: Contains 1 FAE (fatty acid elongase) domain. {ECO:0000305}.
Subcellular Location: Membrane {ECO:0000305}; Multi-pass membrane protein {ECO:0000305}.
KEGG pathways: Biosynthesis of secondary metabolites; Fatty acid elongation
BioCyc pathways: very long chain fatty acid biosynthesis I
GO function: transferase activity, transferring acyl groups other than amino-acyl groups (IEA)
GO process: fatty acid biosynthetic process (IEA)
GO component: endoplasmic reticulum (IDA); integral component of membrane (IEA)
Domains: 3-Oxoacyl-[acyl-carrier-protein (ACP)] synthase III C-terminal; FAE1/Type III polyketide synthase-like protein; Thiolase-like; Thiolase-like, subgroup; Very-long-chain 3-ketoacyl-CoA synthase